3-Indoleglycolaldehyde (cpd02067) in ModelSEED biochemistry

formula C10H9NO2, charge 0, mass 175.0; SMILES O=C(CO)c1c[nH]c2ccccc12; InChIKey IBLZDDPFMAFWKP-UHFFFAOYSA-N

Synonyms: (2R)-2-hydroxy-2-(indol-3-yl)acetaldehyde; (Indol-3-yl)glycolaldehyde; (indol-3-yl)glycolaldehyde; 2-hydroxy-2-(1H-indol-3-yl)acetaldehyde; 3-indoleglycol aldehyde; 3-indolylglycolaldehyde; hydroxy(1H-indol-3-yl)acetaldehyde; indole-3-glycol aldehyde

KEGG C03230; MetaCyc 3-INDOLYLGLYCOLALDEHYDE; ChEBI 15976

Formed in:
- O2 + L-Tryptophan + H+ => CO2 + NH3 + 3-Indoleglycolaldehyde (rxn00480, EC 1.13.99.3)
- O2 + 2 H+ + Indoleacetaldehyde => H2O + 3-Indoleglycolaldehyde (rxn24073, EC 1.13.99.3)
- NAD + indole-3-glycol <=> NADH + H+ + 3-Indoleglycolaldehyde (rxn24075, EC 1.1.1.1)
- O2 + Indoleacetaldehyde + Donor-H2 <=> H2O + 3-Indoleglycolaldehyde + Acceptor (rxn46168)
- H2O + 2-[(3Z)-indol-3-ylidene]acetaldehyde => 3-Indoleglycolaldehyde (rxn57847)
- H2O + O2 + Indoleacetaldehyde => H2O2 + 3-Indoleglycolaldehyde (rxn58430)
- 2 H2O + 2 O2 + L-Tryptophan + H+ => CO2 + NH3 + 2 H2O2 + 3-Indoleglycolaldehyde (rxn58760)
- H2O + O2 + H+ + (3R)-3-hydroxy-L-tryptophan => CO2 + NH3 + H2O2 + 3-Indoleglycolaldehyde (rxn59057)
Consumed in:
- 3-Indoleglycolaldehyde => 2 H+ + 3-indoleglyoxal (rxn24071)
- H2O + 3-Indoleglycolaldehyde + Acceptor <=> H+ + Donor-H2 + indole-3-glycolate (rxn24077, EC 1.2.1.5)
- 3-Indoleglycolaldehyde + Acceptor <=> 3-indoleglyoxal + Donor-H2 (rxn46226)
- O2 + 3-Indoleglycolaldehyde => H2O2 + 3-indoleglyoxal (rxn60253)